Ortholog: Delta11-fatty-acid desaturase
KEGG ortholog K18247
Symbol: DESN
EC: 1.14.19.5

## Functional classification
  KEGG Orthology (KO) > Not Included in Pathway or Brite > Unclassified: metabolism > Enzymes with EC numbers
  Enzymes > 1. Oxidoreductases > 1.14  Acting on paired donors, with incorporation or reduction of molecular oxygen > 1.14.19  With oxidation of a pair of donors resulting in the reduction of O2 to two molecules of water > 1.14.19.5  acyl-CoA 11-(Z)-desaturase

## References
  Tonon T et al. Identification of a fatty acid Delta11-desaturase from the microalga Thalassiosira pseudonana. FEBS Lett 563:28-34 (2004) doi:10.1016/S0014-5793(04)00241-8
